Pathway: urea degradation
Organism: Enterobacter sp. (strain 638)

Class: Nitrogen metabolism

Sub-pathway: CO(2) and NH(3) from urea (urease route)
Step 1 of 1: Urease subunit gamma, gene ureA (Ent638_3464), UniProt A4WEJ3, EC 3.5.1.5
  urea + 2 H2O + H(+) = hydrogencarbonate + 2 NH4(+) [RHEA:20557]
  Location: Cytoplasm
  Evidence for the pathway: by sequence model
Step 1 of 1: Urease subunit beta, gene ureB (Ent638_3465), UniProt A4WEJ4, EC 3.5.1.5
  urea + 2 H2O + H(+) = hydrogencarbonate + 2 NH4(+) [RHEA:20557]
  Location: Cytoplasm
  Evidence for the pathway: by sequence model
Step 1 of 1: Urease subunit alpha, gene ureC (Ent638_3466), UniProt A4WEJ5, EC 3.5.1.5
  urea + 2 H2O + H(+) = hydrogencarbonate + 2 NH4(+) [RHEA:20557]
  Cofactors: Ni cation
  Location: Cytoplasm
  Evidence for the pathway: by sequence model
